CEACAM8 (Homo sapiens): relations recorded in Comparative Toxicogenomics Database
Pathway Commons computed the links between genes from records about chemicals. Many just mean that two genes share a chemical or a treatment in the cited papers.

CEACAM8 has its expression controlled by CSF3 [PMID 27737899]; CXCL8.
CEACAM8 is affected by Vanadium [PMID 19000753]; all-trans-retinoic acid [PMID 33167477]; benzo[a]pyrene [PMID 27901495]; ceric oxide [PMID 23726862]; reparixin [PMID 15652230]; tamibarotene [PMID 27737899]; titanium dioxide [PMID 23726862]; valproic acid [PMID 29154799]; zinc oxide [PMID 23726862].